Isocitrate dehydrogenase [NADP], mitochondrial (IDP1, YDL066W, UniProt P21954); also called IDH, IDP, NADP(+)-specific ICDH, Oxalosuccinate decarboxylase

Organism: Saccharomyces cerevisiae S288C
EC: 1.1.1.42
Location: Mitochondrion
General function: Involved in magnesium ion binding
Specific function: Mitochondrial IDP1 may regulate flux through the tricarboxylic acid cycle and respiration. Its probably critical function is the production of NADPH

Metabolites:
Isocitric acid; Oxoglutaric acid; Oxalosuccinic acid; NADPH; NADP; hydron; Carbon dioxide

Gene Ontology:
Function: binding; nucleotide binding; ion binding; cation binding; metal ion binding; oxidoreductase activity; magnesium ion binding; oxidoreductase activity, acting on CH-OH group of donors; oxidoreductase activity, acting on the CH-OH group of donors, NAD or NADP as acceptor; catalytic activity; isocitrate dehydrogenase activity; NAD or NADH binding; isocitrate dehydrogenase (NADP+) activity
Process: isocitrate metabolic process; oxidation reduction; organic acid metabolic process; oxoacid metabolic process; carboxylic acid metabolic process; metabolic process; cellular metabolic process

References:
PMID 1989987, PMID 9169867